Curated chemical-gene interactions, Comparative Toxicogenomics Database (part 3 of 4)
Organism: Rattus norvegicus

- [Permethrin co-treated with the compound] results in decreased methylation of LTBP2 gene (PMID 33148267)
- [Permethrin co-treated with the compound] affects the methylation of MAD1L1 gene (PMID 33148267)
- [Permethrin co-treated with the compound] results in increased methylation of MAGI2 gene (PMID 33148267)
- [Permethrin co-treated with the compound] results in increased methylation of MALRD1 gene (PMID 33148267)
- [Permethrin co-treated with the compound] affects the methylation of MAML2 gene (PMID 33148267)
- [Permethrin co-treated with the compound] results in decreased methylation of MAN1C1 gene (PMID 33148267)
- [Permethrin co-treated with the compound] results in decreased methylation of MAP1B gene (PMID 33148267)
- [the compound co-treated with Permethrin] results in decreased expression of MAP2 protein (PMID 11681848)
- [Permethrin co-treated with the compound] results in increased methylation of MAP2K6 gene (PMID 33148267)
- [Permethrin co-treated with the compound] results in increased methylation of MAP4K3 gene (PMID 33148267)
- [Pyridostigmine Bromide co-treated with the compound co-treated with Permethrin] results in increased expression of MAPK1 mRNA (PMID 28659758)
- [Pyridostigmine Bromide co-treated with the compound co-treated with Permethrin] results in increased expression of MAPK3 mRNA (PMID 28659758)
- [Permethrin co-treated with the compound] results in increased methylation of MAPRE1 gene (PMID 33148267)
- [Permethrin co-treated with the compound] results in increased methylation of MATN1 gene (PMID 33148267)
- [Permethrin co-treated with the compound] results in decreased methylation of MCFD2 gene (PMID 33148267)
- [Permethrin co-treated with the compound] affects the methylation of MCTP1 gene (PMID 33148267)
- [Permethrin co-treated with the compound] results in increased methylation of MDFIC gene (PMID 33148267)
- [Permethrin co-treated with the compound] results in decreased methylation of MDGA1 gene (PMID 33148267)
- [Permethrin co-treated with the compound] results in decreased methylation of MED13L gene (PMID 33148267)
- [Permethrin co-treated with the compound] results in decreased methylation of MEGF9 gene (PMID 33148267)
- [Permethrin co-treated with the compound] results in increased methylation of METTL24 gene (PMID 33148267)
- [Permethrin co-treated with the compound] results in decreased methylation of MFSD1 gene (PMID 33148267)
- [Permethrin co-treated with the compound] results in increased methylation of MGMT gene (PMID 33148267)
- [Permethrin co-treated with the compound] results in decreased methylation of MICAL3 gene (PMID 33148267)
- [Permethrin co-treated with the compound] results in increased methylation of MICU2 gene (PMID 33148267)
- [Permethrin co-treated with the compound] results in decreased methylation of MIPOL1 gene (PMID 33148267)
- [Permethrin co-treated with the compound] results in decreased methylation of MIR6329 gene (PMID 33148267)
- [Permethrin co-treated with the compound] results in decreased methylation of MITF gene (PMID 33148267)
- [Permethrin co-treated with the compound] results in increased methylation of MKX gene (PMID 33148267)
- [Permethrin co-treated with the compound] results in decreased methylation of MLLT10 gene (PMID 33148267)
- [Permethrin co-treated with the compound] results in decreased methylation of MLNR gene (PMID 33148267)
- [Permethrin co-treated with the compound] results in decreased methylation of MMD gene (PMID 33148267)
- [Permethrin co-treated with the compound] results in increased methylation of MMD2 gene (PMID 33148267)
- [Permethrin co-treated with the compound] results in decreased methylation of MMP7 gene (PMID 33148267)
- [Permethrin co-treated with the compound] results in increased methylation of MN1 gene (PMID 33148267)
- [Permethrin co-treated with the compound] results in decreased methylation of MON2 gene (PMID 33148267)
- [Permethrin co-treated with the compound] results in decreased methylation of MORC3 gene (PMID 33148267)
- [Pyridostigmine Bromide co-treated with the compound co-treated with Permethrin] results in increased expression of MPO mRNA (PMID 28659758)
- [Permethrin co-treated with the compound] results in decreased methylation of MSI1 gene (PMID 33148267)
- [Permethrin co-treated with the compound] results in decreased methylation of MSI2 gene (PMID 33148267)
- [Permethrin co-treated with the compound] results in increased methylation of MSRA gene (PMID 33148267)
- [Permethrin co-treated with the compound] results in decreased methylation of MSRB3 gene (PMID 33148267)
- [Permethrin co-treated with the compound] results in decreased methylation of MTCL2 gene (PMID 33148267)
- [Permethrin co-treated with the compound] results in decreased methylation of MTMR7 gene (PMID 33148267)
- [Permethrin co-treated with the compound] results in decreased methylation of MTRR gene (PMID 33148267)
- [Permethrin co-treated with the compound] results in decreased methylation of MTUS2 gene (PMID 33148267)
- [Permethrin co-treated with the compound] results in decreased methylation of MUC5B gene (PMID 33148267)
- [Permethrin co-treated with the compound] results in decreased methylation of MUG1 gene (PMID 33148267)
- [Permethrin co-treated with the compound] results in increased methylation of MXI1 gene (PMID 33148267)
- [Permethrin co-treated with the compound] results in decreased methylation of MYCBP2 gene (PMID 33148267)
- [Permethrin co-treated with the compound] results in decreased methylation of MYCN gene (PMID 33148267)
- [Permethrin co-treated with the compound] results in increased methylation of MYO18B gene (PMID 33148267)
- [Permethrin co-treated with the compound] results in decreased methylation of MYO1B gene (PMID 33148267)
- [Permethrin co-treated with the compound] results in increased methylation of MYO6 gene (PMID 33148267)
- [Permethrin co-treated with the compound] results in increased methylation of MYRIP gene (PMID 33148267)
- [Permethrin co-treated with the compound] results in decreased methylation of MYT1L gene (PMID 33148267)
- [Permethrin co-treated with the compound] results in decreased methylation of NAALAD2 gene (PMID 33148267)
- [Permethrin co-treated with the compound] results in decreased methylation of NAP1L1 gene (PMID 33148267)
- [Permethrin co-treated with the compound] results in decreased methylation of NAT8F3 gene (PMID 33148267)
- [Permethrin co-treated with the compound] results in decreased methylation of NCOA7 gene (PMID 33148267)
- [Pyridostigmine Bromide co-treated with the compound co-treated with Permethrin] results in increased expression of NDUFA11 mRNA (PMID 28659758)
- [Pyridostigmine Bromide co-treated with the compound co-treated with Permethrin] results in increased expression of NDUFA8 mRNA (PMID 28659758)
- [Pyridostigmine Bromide co-treated with the compound co-treated with Permethrin] results in increased expression of NDUFA9 mRNA (PMID 28659758)
- [Pyridostigmine Bromide co-treated with the compound co-treated with Permethrin] results in increased expression of NDUFB3 mRNA (PMID 28659758)
- [Pyridostigmine Bromide co-treated with the compound co-treated with Permethrin] results in increased expression of NDUFB5 mRNA (PMID 28659758)
- [Permethrin co-treated with the compound] results in decreased methylation of NDUFS4 gene (PMID 33148267)
- [Pyridostigmine Bromide co-treated with the compound co-treated with Permethrin] results in increased expression of NDUFS6 mRNA (PMID 28659758)
- [Pyridostigmine Bromide co-treated with the compound co-treated with Permethrin] results in increased expression of NDUFS7 mRNA (PMID 28659758)
- [Pyridostigmine Bromide co-treated with the compound co-treated with Permethrin] results in increased expression of NDUFS8 mRNA (PMID 28659758)
- [Pyridostigmine Bromide co-treated with the compound co-treated with Permethrin] results in increased expression of NDUFV1 mRNA (PMID 28659758)
- [Permethrin co-treated with the compound] results in decreased methylation of NEBL gene (PMID 33148267)
- [Permethrin co-treated with the compound] affects the methylation of NEDD4L gene (PMID 33148267)
- [Permethrin co-treated with the compound] results in decreased methylation of NEGR1 gene (PMID 33148267)
- [Permethrin co-treated with the compound] results in increased methylation of NELL1 gene (PMID 33148267)
- [Permethrin co-treated with the compound] results in increased methylation of NELL2 gene (PMID 33148267)
- [Permethrin co-treated with the compound] results in decreased methylation of NEURL1 gene (PMID 33148267)
- [Permethrin co-treated with the compound] results in increased methylation of NEUROG2 gene (PMID 33148267)
- [Permethrin co-treated with the compound] results in decreased methylation of NFAM1 gene (PMID 33148267)
- [Permethrin co-treated with the compound] results in increased methylation of NFATC2 gene (PMID 33148267)
- [Pyridostigmine Bromide co-treated with the compound co-treated with Permethrin] results in increased expression of and affects the localization of NFE2L2 protein (PMID 28659758)
- [Permethrin co-treated with the compound] results in decreased methylation of NFIA gene (PMID 33148267)
- [Pyridostigmine Bromide co-treated with the compound co-treated with Permethrin] results in increased expression of NFKB1 mRNA (PMID 28659758)
- [Pyridostigmine Bromide co-treated with the compound co-treated with Permethrin] results in increased expression of NGF mRNA (PMID 28659758)
- [Permethrin co-treated with the compound] results in decreased methylation of NIPA1 gene (PMID 33148267)
- [Permethrin co-treated with the compound] results in decreased methylation of NIPAL2 gene (PMID 33148267)
- [Permethrin co-treated with the compound] results in decreased methylation of NISCH gene (PMID 33148267)
- [Permethrin co-treated with the compound] results in decreased methylation of NKAIN2 gene (PMID 33148267)
- [Permethrin co-treated with the compound] results in increased methylation of NLRC4 gene (PMID 33148267)
- [Permethrin co-treated with the compound] results in increased methylation of NLRP9 gene (PMID 33148267)
- [Permethrin co-treated with the compound] results in increased methylation of NOMO1 gene (PMID 33148267)
- [Permethrin co-treated with the compound] results in decreased methylation of NOS1 gene (PMID 33148267)
- [Permethrin co-treated with the compound] results in increased methylation of NOX3 gene (PMID 33148267)
- [Permethrin co-treated with the compound] results in decreased methylation of NPAS2 gene (PMID 33148267)
- [Permethrin co-treated with the compound] results in decreased methylation of NPHP4 gene (PMID 33148267)
- [Pyridostigmine Bromide co-treated with the compound co-treated with Permethrin] results in increased expression of NQO1 mRNA (PMID 28659758)
- [Permethrin co-treated with the compound] results in increased methylation of NR1H4 gene (PMID 33148267)
- [Permethrin co-treated with the compound] results in increased methylation of NRG1 gene (PMID 33148267)
- [Permethrin co-treated with the compound] affects the methylation of NRG2 gene (PMID 33148267)
- [Permethrin co-treated with the compound] results in increased methylation of NRXN1 gene (PMID 33148267)
- [Permethrin co-treated with the compound] results in decreased methylation of NRXN3 gene (PMID 33148267)
- [Permethrin co-treated with the compound] results in decreased methylation of NSF gene (PMID 33148267)
- [Permethrin co-treated with the compound] results in decreased methylation of NSL1 gene (PMID 33148267)
- [Permethrin co-treated with the compound] results in decreased methylation of NSUN3 gene (PMID 33148267)
- [Permethrin co-treated with the compound] results in increased methylation of NTMT2 gene (PMID 33148267)
- [Permethrin co-treated with the compound] results in increased methylation of NTNG1 gene (PMID 33148267)
- [Permethrin co-treated with the compound] results in decreased methylation of NTRK2 gene (PMID 33148267)
- [Permethrin co-treated with the compound] results in increased methylation of NUAK2 gene (PMID 33148267)
- [Pyridostigmine Bromide co-treated with the compound co-treated with Permethrin] results in increased expression of NUDT1 mRNA (PMID 28659758)
- [Permethrin co-treated with the compound] results in decreased methylation of NUP107 gene (PMID 33148267)
- [Permethrin co-treated with the compound] results in decreased methylation of NYAP2 gene (PMID 33148267)
- [Permethrin co-treated with the compound] results in increased methylation of ODF1 gene (PMID 33148267)
- [Permethrin co-treated with the compound] results in decreased methylation of OLFM1 gene (PMID 33148267)
- [Permethrin co-treated with the compound] results in increased methylation of OLR1090 gene (PMID 33148267)
- [Permethrin co-treated with the compound] results in decreased methylation of OMD gene (PMID 33148267)
- [Permethrin co-treated with the compound] results in increased methylation of OOSP2 gene (PMID 33148267)
- [Permethrin co-treated with the compound] results in increased methylation of OR13J1 gene (PMID 33148267)
- [Permethrin co-treated with the compound] results in decreased methylation of OR1E35B gene (PMID 33148267)
- [Permethrin co-treated with the compound] results in decreased methylation of OR4C108 gene (PMID 33148267)
- [Permethrin co-treated with the compound] results in decreased methylation of OR4G16 gene (PMID 33148267)
- [Permethrin co-treated with the compound] results in increased methylation of OR52E15B gene (PMID 33148267)
- [Permethrin co-treated with the compound] results in increased methylation of OR5H17 gene (PMID 33148267)
- [Permethrin co-treated with the compound] results in decreased methylation of OSBP2 gene (PMID 33148267)
- [Permethrin co-treated with the compound] results in decreased methylation of OSBPL1A gene (PMID 33148267)
- [Permethrin co-treated with the compound] results in decreased methylation of OXR1 gene (PMID 33148267)
- [Permethrin co-treated with the compound] results in increased methylation of P2RX4 gene (PMID 33148267)
- [Permethrin co-treated with the compound] results in decreased methylation of PABPC6 gene (PMID 33148267)
- [Permethrin co-treated with the compound] results in increased methylation of PACS2 gene (PMID 33148267)
- [Permethrin co-treated with the compound] results in increased methylation of PADI3 gene (PMID 33148267)
- [Permethrin co-treated with the compound] results in increased methylation of PARD3 gene (PMID 33148267)
- [Permethrin co-treated with the compound] results in increased methylation of PARD3B gene (PMID 33148267)
- [Pyridostigmine Bromide co-treated with the compound co-treated with Permethrin] results in increased expression of PARK7 mRNA (PMID 28659758)
- [Permethrin co-treated with the compound] results in decreased methylation of PARP8 gene (PMID 33148267)
- [Permethrin co-treated with the compound] results in increased methylation of PARVB gene (PMID 33148267)
- [Permethrin co-treated with the compound] results in decreased methylation of PAX3 gene (PMID 33148267)
- [Permethrin co-treated with the compound] results in decreased methylation of PAX5 gene (PMID 33148267)
- [Permethrin co-treated with the compound] results in decreased methylation of PAX7 gene (PMID 33148267)
- [Permethrin co-treated with the compound] affects the methylation of PAXIP1 gene (PMID 33148267)
- [Permethrin co-treated with the compound] results in decreased methylation of PCGF3 gene (PMID 33148267)
- [Permethrin co-treated with the compound] results in decreased methylation of PCNX1 gene (PMID 33148267)
- [Permethrin co-treated with the compound] results in decreased methylation of PCOLCE2 gene (PMID 33148267)
- [Permethrin co-treated with the compound] results in increased methylation of PCP4 gene (PMID 33148267)
- [Permethrin co-treated with the compound] results in decreased methylation of PCSK1 gene (PMID 33148267)
- [Permethrin co-treated with the compound] results in decreased methylation of PCSK2 gene (PMID 33148267)
- [Permethrin co-treated with the compound] results in decreased methylation of PDE3A gene (PMID 33148267)
- [Permethrin co-treated with the compound] results in increased methylation of PDE4DIP gene (PMID 33148267)
- [Permethrin co-treated with the compound] results in decreased methylation of PDE7B gene (PMID 33148267)
- [Permethrin co-treated with the compound] results in increased methylation of PDE8B gene (PMID 33148267)
- [Permethrin co-treated with the compound] results in decreased methylation of PDGFC gene (PMID 33148267)
- [Permethrin co-treated with the compound] results in decreased methylation of PDP1 gene (PMID 33148267)
- [Permethrin co-treated with the compound] results in increased methylation of PDZD2 gene (PMID 33148267)
- [Permethrin co-treated with the compound] results in increased methylation of PDZRN4 gene (PMID 33148267)
- [Permethrin co-treated with the compound] results in decreased methylation of PER3 gene (PMID 33148267)
- [Permethrin co-treated with the compound] results in increased methylation of PFDN1 gene (PMID 33148267)
- [Permethrin co-treated with the compound] results in increased methylation of PGM5 gene (PMID 33148267)
- [Permethrin co-treated with the compound] results in decreased methylation of PHC3 gene (PMID 33148267)
- [Permethrin co-treated with the compound] results in decreased methylation of PHF2 gene (PMID 33148267)
- [Permethrin co-treated with the compound] results in decreased methylation of PHF3 gene (PMID 33148267)
- [Permethrin co-treated with the compound] results in decreased methylation of PHLPP1 gene (PMID 33148267)
- [Permethrin co-treated with the compound] results in decreased methylation of PIEZO1 gene (PMID 33148267)
- [Permethrin co-treated with the compound] results in increased methylation of PIK3CB gene (PMID 33148267)
- [Permethrin co-treated with the compound] results in increased methylation of PIKFYVE gene (PMID 33148267)
- [Permethrin co-treated with the compound] results in increased methylation of PITPNM2 gene (PMID 33148267)
- [Permethrin co-treated with the compound] results in increased methylation of PKD2 gene (PMID 33148267)
- [Permethrin co-treated with the compound] results in decreased methylation of PKP1 gene (PMID 33148267)
- [Permethrin co-treated with the compound] results in increased methylation of PLB1 gene (PMID 33148267)
- [Permethrin co-treated with the compound] results in decreased methylation of PLCB4 gene (PMID 33148267)
- [Permethrin co-treated with the compound] results in decreased methylation of PLEKHA5 gene (PMID 33148267)
- [Permethrin co-treated with the compound] results in increased methylation of PLEKHA7 gene (PMID 33148267)
- [Permethrin co-treated with the compound] results in increased methylation of PLEKHO1 gene (PMID 33148267)
- [Permethrin co-treated with the compound] results in decreased methylation of PLPP1 gene (PMID 33148267)
- [Permethrin co-treated with the compound] results in increased methylation of PLPPR4 gene (PMID 33148267)
- [Permethrin co-treated with the compound] results in decreased methylation of PLXNC1 gene (PMID 33148267)
- [Permethrin co-treated with the compound] results in decreased methylation of PNPLA7 gene (PMID 33148267)
- [Permethrin co-treated with the compound] results in increased methylation of POC5 gene (PMID 33148267)
- [Permethrin co-treated with the compound] results in increased methylation of PODNL1 gene (PMID 33148267)
- [Permethrin co-treated with the compound] results in decreased methylation of PODXL gene (PMID 33148267)
- [Permethrin co-treated with the compound] results in increased methylation of POLR2K gene (PMID 33148267)
- [Permethrin co-treated with the compound] affects the methylation of POTEM gene (PMID 33148267)
- [Permethrin co-treated with the compound] results in decreased methylation of POU2F2 gene (PMID 33148267)
- [Permethrin co-treated with the compound] results in decreased methylation of POU6F1 gene (PMID 33148267)
- [Pyridostigmine Bromide co-treated with the compound co-treated with Permethrin] results in increased expression of PPA1 mRNA (PMID 28659758)
- [Permethrin co-treated with the compound] results in decreased methylation of PPEF2 gene (PMID 33148267)
- [Permethrin co-treated with the compound] results in increased methylation of PPIL1 gene (PMID 33148267)
- [Permethrin co-treated with the compound] results in decreased methylation of PPM1E gene (PMID 33148267)
- [Permethrin co-treated with the compound] results in decreased methylation of PPM1H gene (PMID 33148267)
- [Permethrin co-treated with the compound] results in decreased methylation of PPP1R12A gene (PMID 33148267)
- [Permethrin co-treated with the compound] results in increased methylation of PPP1R12B gene (PMID 33148267)
- [Permethrin co-treated with the compound] results in increased methylation of PPP1R36 gene (PMID 33148267)
- [Permethrin co-treated with the compound] results in increased methylation of PPP2R2D gene (PMID 33148267)
- [Permethrin co-treated with the compound] results in decreased methylation of PRC1 gene (PMID 33148267)
- [Permethrin co-treated with the compound] affects the methylation of PRDM16 gene (PMID 33148267)
- [Permethrin co-treated with the compound] results in decreased methylation of PRDM2 gene (PMID 33148267)
- [Permethrin co-treated with the compound] results in decreased methylation of PRDM6 gene (PMID 33148267)
- [Pyridostigmine Bromide co-treated with the compound co-treated with Permethrin] results in increased expression of PRDX1 mRNA (PMID 28659758)
- [Pyridostigmine Bromide co-treated with the compound co-treated with Permethrin] results in increased expression of PRDX2 mRNA (PMID 28659758)
- [Pyridostigmine Bromide co-treated with the compound co-treated with Permethrin] results in increased expression of PRDX5 mRNA (PMID 28659758)
- [Pyridostigmine Bromide co-treated with the compound co-treated with Permethrin] results in increased expression of PRDX6 mRNA (PMID 28659758)
- [Permethrin co-treated with the compound] results in decreased methylation of PREP gene (PMID 33148267)
- [Permethrin co-treated with the compound] results in decreased methylation of PRF1 gene (PMID 33148267)
- [Pyridostigmine Bromide co-treated with the compound co-treated with Permethrin] results in increased expression of PRKACA mRNA (PMID 28659758)
- [Permethrin co-treated with the compound] results in decreased methylation of PRKACB gene (PMID 33148267)
- [Permethrin co-treated with the compound] results in increased methylation of PRKAG2 gene (PMID 33148267)
- [Permethrin co-treated with the compound] results in decreased methylation of PRKCA gene (PMID 33148267)
- [Permethrin co-treated with the compound] results in decreased methylation of PRKCB gene (PMID 33148267)
- [Permethrin co-treated with the compound] results in increased methylation of PRKCH gene (PMID 33148267)
- [Permethrin co-treated with the compound] results in increased methylation of PRKCQ gene (PMID 33148267)
- [Permethrin co-treated with the compound] affects the methylation of PRKCZ gene (PMID 33148267)
- [Permethrin co-treated with the compound] results in decreased methylation of PRKG2 gene (PMID 33148267)
- [Permethrin co-treated with the compound] results in decreased methylation of PRMT8 gene (PMID 33148267)
- [Pyridostigmine Bromide co-treated with the compound co-treated with Permethrin] results in increased expression of PRNP mRNA (PMID 28659758)
- [Permethrin co-treated with the compound] results in increased methylation of PROK2 gene (PMID 33148267)
- [Permethrin co-treated with the compound] results in increased methylation of PRTFDC1 gene (PMID 33148267)
- [Permethrin co-treated with the compound] results in increased methylation of PSD3 gene (PMID 33148267)
- [Permethrin co-treated with the compound] results in increased methylation of PSEN1 gene (PMID 33148267)
- [Pyridostigmine Bromide co-treated with the compound co-treated with Permethrin] results in increased expression of PSMB5 mRNA (PMID 28659758)
- [Permethrin co-treated with the compound] results in decreased methylation of PSMD9 gene (PMID 33148267)
- [Permethrin co-treated with the compound] results in decreased methylation of PTCH2 gene (PMID 33148267)
- [Pyridostigmine Bromide co-treated with the compound co-treated with Permethrin] results in increased expression of PTGS1 mRNA (PMID 28659758)
- [Permethrin co-treated with the compound] results in decreased methylation of PTH2R gene (PMID 33148267)
- [Permethrin co-treated with the compound] results in increased methylation of PTPN13 gene (PMID 33148267)
- [Permethrin co-treated with the compound] results in decreased methylation of PTPN14 gene (PMID 33148267)
- [Permethrin co-treated with the compound] results in decreased methylation of PTPRK gene (PMID 33148267)
- [Permethrin co-treated with the compound] affects the methylation of PTPRM gene (PMID 33148267)
- [Permethrin co-treated with the compound] results in increased methylation of PTPRR gene (PMID 33148267)
- [Permethrin co-treated with the compound] results in decreased methylation of QRFPR gene (PMID 33148267)
- [Permethrin co-treated with the compound] results in increased methylation of QSOX1 gene (PMID 33148267)
- [Permethrin co-treated with the compound] results in increased methylation of RAB10 gene (PMID 33148267)
- [Permethrin co-treated with the compound] results in increased methylation of RAB31 gene (PMID 33148267)
- [Permethrin co-treated with the compound] results in increased methylation of RAB8B gene (PMID 33148267)
- [Permethrin co-treated with the compound] results in decreased methylation of RALGAPA2 gene (PMID 33148267)
- [Permethrin co-treated with the compound] results in decreased methylation of RALY gene (PMID 33148267)
- [Permethrin co-treated with the compound] results in decreased methylation of RAPGEF2 gene (PMID 33148267)
- [Permethrin co-treated with the compound] results in increased methylation of RAPGEF4 gene (PMID 33148267)
- [Permethrin co-treated with the compound] affects the methylation of RARB gene (PMID 33148267)
- [Permethrin co-treated with the compound] results in increased methylation of RASGEF1C gene (PMID 33148267)
- [Permethrin co-treated with the compound] results in decreased methylation of RASSF3 gene (PMID 33148267)
- [Permethrin co-treated with the compound] results in increased methylation of RBFOX1 gene (PMID 33148267)
- [Permethrin co-treated with the compound] results in increased methylation of RBM20 gene (PMID 33148267)
- [Permethrin co-treated with the compound] results in decreased methylation of RBM33 gene (PMID 33148267)
- [Permethrin co-treated with the compound] results in decreased methylation of RBMS3 gene (PMID 33148267)
- [Permethrin co-treated with the compound] results in increased methylation of RBMS3 gene (PMID 33148267)
- [Permethrin co-treated with the compound] results in increased methylation of RBPMS gene (PMID 33148267)
- [Permethrin co-treated with the compound] results in increased methylation of RCL1 gene (PMID 33148267)
- [Permethrin co-treated with the compound] results in decreased methylation of REPS1 gene (PMID 33148267)
- [Permethrin co-treated with the compound] results in decreased methylation of RFTN1 gene (PMID 33148267)
- [Permethrin co-treated with the compound] results in decreased methylation of RFX4 gene (PMID 33148267)
- [Permethrin co-treated with the compound] results in decreased methylation of RFX8 gene (PMID 33148267)
- [Permethrin co-treated with the compound] results in decreased methylation of RGL1 gene (PMID 33148267)
- [Permethrin co-treated with the compound] results in increased methylation of RGS12 gene (PMID 33148267)
- [Permethrin co-treated with the compound] results in decreased methylation of RGS6 gene (PMID 33148267)
- [Permethrin co-treated with the compound] results in decreased methylation of RHBDF2 gene (PMID 33148267)
- [Permethrin co-treated with the compound] results in increased methylation of RHOJ gene (PMID 33148267)
- [Permethrin co-treated with the compound] results in decreased methylation of RIC1 gene (PMID 33148267)
- [Permethrin co-treated with the compound] results in increased methylation of RIMBP2 gene (PMID 33148267)
- [Permethrin co-treated with the compound] results in increased methylation of RIMS2 gene (PMID 33148267)
- [Permethrin co-treated with the compound] results in increased methylation of RNF138L1 gene (PMID 33148267)
- [Permethrin co-treated with the compound] results in decreased methylation of RNF144B gene (PMID 33148267)
- [Permethrin co-treated with the compound] results in increased methylation of RNF17 gene (PMID 33148267)
- [Permethrin co-treated with the compound] results in decreased methylation of RNLS gene (PMID 33148267)
- [Permethrin co-treated with the compound] results in increased methylation of ROBO1 gene (PMID 33148267)
- [Permethrin co-treated with the compound] affects the methylation of RORA gene (PMID 33148267)
- [Permethrin co-treated with the compound] results in increased methylation of RPL38 gene (PMID 33148267)
- [Permethrin co-treated with the compound] results in increased methylation of RPS6KC1 gene (PMID 33148267)

Compound: DEET (MeSH D003671)
